L-leucine biosynthesis in Yarrowia lipolytica (strain CLIB 122 / E 150) (Yeast) (Candida lipolytica)

Class: Amino-acid biosynthesis

Sub-pathway: L-leucine from 3-methyl-2-oxobutanoate
Step 3 of 4: 3-isopropylmalate dehydrogenase, gene LEU2 (YALI0C00407g), UniProt P18120, EC 1.1.1.85
  (2R,3S)-3-isopropylmalate + NAD(+) = 4-methyl-2-oxopentanoate + CO2 + NADH [RHEA:32271]
  Cofactors: Mg(2+), Mn(2+)
  Location: Cytoplasm
  Function: Catalyzes the oxidation of 3-carboxy-2-hydroxy-4-methylpentanoate (3-isopropylmalate) to 3-carboxy-4-methyl-2-oxopentanoate. The product decarboxylates to 4-methyl-2 oxopentanoate.
